negative elongation factor A
KEGG ortholog K15179
Symbol: WHSC2, NELFA

Pathways
* Viral life cycle - HIV-1 (map03250)

Functional classification
* KEGG Orthology (KO) > Brite Hierarchies > Protein families: genetic information processing > Transcription machinery
* Transcription machinery > Eukaryotic type > RNA polymerase II system > Other transcription-related factors > NELF complex

Genes in model organisms
* Homo sapiens (human): NELFA
* Mus musculus (house mouse): Nelfa
* Drosophila melanogaster (fruit fly): Nelf-A
* Rattus norvegicus (rat): Nelfa
* Danio rerio (zebrafish): nelfa

References
* Yamaguchi Y et al. NELF, a multisubunit complex containing RD, cooperates with DSIF to repress RNA polymerase II elongation. Cell 97:41-51 (1999) PMID:10199401
